Reactions recorded in ECMDB (Escherichia coli K-12 MG1655)

PG(19:0cycv8c/19:iso) + PE(15:0cyclo/14:0(3-OH)) => CL(15:0cyclo/14:0/19:0cycv8c/19:0cycv8c) + Ethanolamine (PW_R003907)
PE(15:0cyclo/14:0(3-OH)) + PG(15:0/16:1) => Ethanolamine + CL(15:0cyclo/15:0cyclo/14:0/16:0) (PW_R003909)
S-(Hydroxymethyl)glutathione + NAD <=> S-Formylglutathione + Hydrogen ion + NADH (R06983; PMID 21988831)
PE(15:0cyclo/14:0(3-OH)) + PG(15:0/16:1) => Ethanolamine + CL(15:0cyclo/15:0cyclo/14:0/16:1(9Z)) (PW_R003910)
PE(18:1(9Z)/15:0) + PG(15:0/16:1) => Ethanolamine + CL(15:0cyclo/15:0cyclo/14:0/18:1(9Z)) (PW_R003911)
PE(19:iso/15:0cyclo) + PG(15:0/14:0(3-OH)) => Ethanolamine + CL(15:0cyclo/15:0cyclo/14:0/19:0cycv8c) (PW_R003914)
PG(15:0/16:1) + PE(16:0/15:0) => Ethanolamine + CL(15:0cyclo/15:0cyclo/16:0/16:1(9Z)) (PW_R003918)
PE(15:0/15:0) + PG(15:0/16:1) => Ethanolamine + CL(15:0cyclo/15:0cyclo/15:0cyclo/18:1(9Z)) (PW_R003920)
PE(15:0/15:0) + PG(15:0/19:iso) => Ethanolamine + CL(15:0cyclo/15:0cyclo/15:0cyclo/19:0cycv8c) (PW_R003922)
PE(15:0/14:0(3-OH)) + PG(15:0/16:1) => Ethanolamine + CL(15:0cyclo/15:0cyclo/16:0/14:0) (PW_R003923)
PG(15:0/16:1) + PE(15:0/17:0cycw7c) => Ethanolamine + CL(15:0cyclo/15:0cyclo/16:0/17:0cycw7c) (PW_R003924)
PG(16:1(9Z)/16:1(9Z)) + PE(15:0/15:0) => Ethanolamine + CL(15:0cyclo/15:0cyclo/16:1(9Z)/16:1(9Z)) (PW_R003926)
PG(15:0/16:1) + PE(18:1(9Z)/15:0) => Ethanolamine + CL(15:0cyclo/15:0cyclo/16:0/18:1(9Z)) (PW_R003927)
alpha-Ketoglutarate + Oxygen + Taurine <=> Aminoacetaldehyde + Carbon dioxide + Hydrogen ion + Sulfite + Succinic acid (R05320; PMID 21988831)
PG(15:0/16:1) + PE(15:0/19:iso) => Ethanolamine + CL(15:0cyclo/15:0cyclo/16:0/19:0cycv8c) (PW_R003928)
PE(15:0cyclo/14:0(3-OH)) + PG(15:0/16:1) => Ethanolamine + CL(15:0cyclo/15:0cyclo/16:1(9Z)/14:0) (PW_R003930)
PG(15:0/16:1) + PE(16:0/15:0) => CL(15:0cyclo/15:0cyclo/16:1(9Z)/16:0) + Ethanolamine (PW_R003931)
PG(15:0/16:1) + PE(15:0/17:0cycw7c) => CL(15:0cyclo/15:0cyclo/16:1(9Z)/17:0cycw7c) + Ethanolamine (PW_R003933)
PE(18:1(9Z)/15:0) + PG(15:0/16:1) => Ethanolamine + CL(15:0cyclo/15:0cyclo/16:1(9Z)/18:1(9Z)) (PW_R003934)
PE(15:0/19:iso) + PG(15:0/16:1) => Ethanolamine + CL(15:0cyclo/15:0cyclo/16:1(9Z)/19:0cycv8c) (PW_R003935)
PE(15:0/17:0cycw7c) + PG(15:0/16:1) => Ethanolamine + CL(15:0cyclo/15:0cyclo/17:0cycw7c/16:0) (PW_R003936)
PG(15:0/16:1) + PE(15:0/17:0cycw7c) => Ethanolamine + CL(15:0cyclo/15:0cyclo/17:0cycw7c/16:1(9Z)) (PW_R003937)
PE(15:0/17:0cycw7c) + PG(15:0/17:0cycw7c) => CL(15:0cyclo/15:0cyclo/17:0cycw7c/17:0cycw7c) + Ethanolamine (PW_R003938)
PE(15:0/18:1(9Z)) + PG(15:0/17:0cycw7c) => Ethanolamine + CL(15:0cyclo/15:0cyclo/17:0cycw7c/18:1(9Z)) (PW_R003940)
2 5-Aminolevulinic acid <=> Hydrogen ion + 2 Water + Porphobilinogen (R00036; PMID 22102590, 21988831)
PE(15:0/19:iso) + PG(15:0/17:0cycw7c) => Ethanolamine + CL(15:0cyclo/15:0cyclo/17:0cycw7c/19:0cycv8c) (PW_R003942)
PE(18:1(9Z)/15:0) + PG(15:0/14:0(3-OH)) => Ethanolamine + CL(15:0cyclo/15:0cyclo/18:1(9Z)/14:0) (PW_R003943)
PE(15:0/15:0) + PG(15:0/19:iso) => Ethanolamine + CL(15:0cyclo/15:0cyclo/18:1(9Z)/15:0cyclo) (PW_R003944)
PE(18:1(9Z)/15:0) + PG(15:0/16:1) => Ethanolamine + CL(15:0cyclo/15:0cyclo/18:1(9Z)/16:1(9Z)) (PW_R003946)
PG(15:0/17:0cycw7c) + PE(18:1(9Z)/15:0) => Ethanolamine + CL(15:0cyclo/15:0cyclo/18:1(9Z)/17:0cycw7c) (PW_R003947)
PE(15:0/15:0) + PG(18:1(9Z)/18:1(9Z)) => Ethanolamine + CL(15:0cyclo/15:0cyclo/18:1(9Z)/18:1(9Z)) (PW_R003948)
PG(15:0/19:iso) + PE(15:0/18:1(9Z)) => Ethanolamine + CL(15:0cyclo/15:0cyclo/18:1(9Z)/19:0cycv8c) (PW_R003949)
PE(19:iso/15:0cyclo) + PG(15:0cyclo/14:0(3-OH)) => Ethanolamine + CL(15:0cyclo/15:0cyclo/19:0cycv8c/14:0) (PW_R003950)
PE(15:0/15:0) + PG(15:0cyclo/19:iso) => Ethanolamine + CL(15:0cyclo/15:0cyclo/19:0cycv8c/15:0cyclo) (PW_R003951)
PE(15:0/19:iso) + PG(15:0/16:1) => CL(15:0cyclo/15:0cyclo/19:0cycv8c/16:0) + Ethanolamine (PW_R003952)
Water + Phosphonate => Hydrogen (gas) + Phosphate (PMID 21988831)
PG(15:0/16:1) + PE(15:0/19:iso) => Ethanolamine + CL(15:0cyclo/15:0cyclo/19:0cycv8c/16:1(9Z)) (PW_R003953)
PE(15:0/19:iso) + PG(15:0/17:0cycw7c) => Ethanolamine + CL(15:0cyclo/15:0cyclo/19:0cycv8c/17:0cycw7c) (PW_R003954)
PE(15:0/18:1(9Z)) + PG(15:0/19:iso) => Ethanolamine + CL(15:0cyclo/15:0cyclo/19:0cycv8c/18:1(9Z)) (PW_R003955)
PE(15:0/19:iso) + PG(15:0/19:iso) => CL(15:0cyclo/15:0cyclo/19:0cycv8c/19:0cycv8c) + Ethanolamine (PW_R003956)
PE(15:0cyclo/14:0(3-OH)) + PG(15:0/16:1) => CL(15:0cyclo/16:0/14:0/15:0cyclo) + Ethanolamine (PW_R003957)
PG(15:0/16:1) + PE(15:0cyclo/14:0(3-OH)) => Ethanolamine + CL(15:0cyclo/16:0/15:0cyclo/14:0) (PW_R003958)
PG(15:0/16:1) + PE(15:0/16:0) => CL(15:0cyclo/16:0/15:0cyclo/16:1(9Z)) + Ethanolamine (PW_R003959)
PE(15:0/17:0cycw7c) + PG(15:0/16:1) => CL(15:0cyclo/16:0/15:0cyclo/17:0cycw7c) + Ethanolamine (PW_R003960)
PE(18:1(9Z)/15:0) + PG(15:0/16:1) => Ethanolamine + CL(15:0cyclo/16:0/15:0cyclo/18:1(9Z)) (PW_R003961)
PE(15:0/19:iso) + PG(15:0/16:1) => CL(15:0cyclo/16:0/15:0cyclo/19:0cycv8c) + Ethanolamine (PW_R003962)
L-D-1-Pyrroline-5-carboxylic acid + 2 Hydrogen ion + NADPH => NADP + L-Proline (R01251; PMID 21988831)
PG(16:0/16:0) + PE(15:0/16:0) => Ethanolamine + CL(15:0cyclo/16:0/16:0/16:0) (PW_R003963)
PE(15:0/17:0cycw7c) + PG(15:0/16:1) => Ethanolamine + CL(15:0cyclo/16:0/17:0cycw7c/15:0cyclo) (PW_R003965)
PE(15:0/16:1(9Z)) + PG(16:0/16:0) => Ethanolamine + CL(15:0cyclo/16:0/16:0/16:1(9Z)) (PW_R003966)
PG(16:0/16:0) + PE(15:0/17:0cycw7c) => Ethanolamine + CL(15:0cyclo/16:0/16:0/17:0cycw7c) (PW_R003968)
PE(15:0/18:1(9Z)) + PG(16:0/16:0) => CL(15:0cyclo/16:0/16:0/18:1(9Z)) + Ethanolamine (PW_R003969)
PG(16:0/16:0) + PE(15:0/19:iso) => CL(15:0cyclo/16:0/16:0/19:0cycv8c) + Ethanolamine (PW_R003970)
PE(15:0/16:1(9Z)) + PG(16:0/16:0) => Ethanolamine + CL(15:0cyclo/16:0/16:1(9Z)/16:0) (PW_R003971)
PG(15:0/16:1) + PE(15:0/16:0) => CL(15:0cyclo/16:0/16:1(9Z)/15:0cyclo) + Ethanolamine (PW_R003972)
PG(16:1(9Z)/16:1(9Z)) + PE(15:0/16:0) => CL(15:0cyclo/16:0/16:1(9Z)/16:1(9Z)) + Ethanolamine (PW_R003973)
PG(16:0/16:0) + PE(15:0/17:0cycw7c) => Ethanolamine + CL(15:0cyclo/16:0/17:0cycw7c/16:0) (PW_R003974)
Adenosine triphosphate + D-Fructose => ADP + Fructose 6-phosphate + Hydrogen ion (PMID 22102590, 21988831)
PE(17:0cycw7c/17:0cycw7c) + PG(15:0/16:1) => CL(15:0cyclo/16:0/17:0cycw7c/17:0cycw7c) + Ethanolamine (PW_R003975)
PG(15:0/16:1) + PE(18:1(9Z)/15:0) => CL(15:0cyclo/16:0/18:1(9Z)/15:0cyclo) + Ethanolamine (PW_R003976)